MNXR162985: Metabolism (Formation/Degradation) of ThrSerArg

Reaction: L-threonine (MNXM142) + L-serine (MNXM737787) + L-arginine (MNXM739527) = Threonyl-Seryl-Arginine (MNXM744915) + 2 H2O (WATER)
Mass and charge balanced.

The same reaction in each source database:
- BiGG THRSERARGr (Metabolism (Formation/Degradation) of ThrSerArg): L-Arginine + L-Serine + L-Threonine = 2 H2O H2O + Threonyl-Seryl-Arginine
- VMH THRSERARGr: 2 Water + Threonyl-Seryl-Arginine => L-serine + L-threonine + L-arginine
